SLC12A9 (solute carrier family 12 (potassium/chloride transporters), member 9)
Signalling relations curated in SPIKE. Organism: Homo sapiens.

Interacts with: CPSF4 (IP) [PMID 16189514]